Caption: Inflammation-related signaling pathways in the development of DKD. The abnormal of NF-κB signaling pathways, TLRs-MyD88 signaling pathways, inflammasome activation, AMPK signaling pathways, mtDNA and HIF signaling pathway activate the renal inflammation, which cause to kidney damage in DKD.
Paper: A Glimpse of Inflammation and Anti-Inflammation Therapy in Diabetic Kidney Disease. Chongbin Liu, et al. Front Physiol. 2022;13:909569. PMC9298824, F2
Pathway figure: Glimpse of Inflammation and Anti-Inflammation Therapy in Diabetic Kidney Disease
